Relations of Homo sapiens ANKFN1 in Comparative Toxicogenomics Database, through Pathway Commons
Gene-to-gene relations here were derived automatically, often by joining two papers through a shared chemical. They need not mean that one gene acts on the other.

ANKFN1 is affected by Aflatoxin B2 alpha [PMID 30157460]; CGP 52608 [PMID 28238834]; aflatoxin B1 [PMID 27153756, 30157460]; benzo[a]pyrene [PMID 27901495, 30157460]; benzo[e]pyrene [PMID 30157460]; ethyl methanesulfonate [PMID 23649840]; hydralazine [PMID 17183730]; lead(0) [PMID 28903495]; methapyrilene [PMID 30157460]; methyl methanesulfonate [PMID 23649840]; rotenone [PMID 29955902]; valproic acid [PMID 17183730].
ANKFN1 is in a complex with RORA.